ABCD2 (Homo sapiens): relations recorded in Recon X
These relations were computed from reaction records, so a cited paper may support only one of the underlying steps.

ABCD2 catalyses a step that follows the step catalysed by ACSBG2 [PMID 16868315, 17762044, 18854420]; ACSL1 [PMID 15292367, 17039367, 18854420]; SLC27A2 [PMID 16357361, 16868315, 17495600, 17901542, 18854420]; SLC27A3 [PMID 16357361, 16868315, 17495600, 17901542, 18854420]; SLC27A4 [PMID 16357361, 16868315, 17495600, 17901542, 18854420]; SLC27A5 [PMID 16357361, 16868315, 17495600, 17901542, 18854420]; SLC27A6 [PMID 16357361, 16868315, 17495600, 17901542, 18854420].
ABCD2 catalyses a step that precedes the step catalysed by ACAA1 [PMID 11124748, 17039367, 18854420, 20626744]; ACOX1 [PMID 11124748, 17039367, 17458872, 18536048, 18854420, 20626744]; EHHADH [PMID 17039367, 18854420]; HSD17B4 [PMID 11124748, 17039367, 18854420, 20626744]; TUBA8 [PMID 11124748, 17039367, 18854420, 20626744].
ABCD2 controls transport of the chemical (15Z)-tetracosenoyl-CoA [PMID 18854420]; (4Z,7Z,10Z,13Z,16Z)-docosapentaenoyl-CoA [PMID 18854420]; tetracosanoyl-CoA [PMID 17039367, 18854420].
ABCD2 is in a complex with ABCD1.